Organism: Homo sapiens
Cofactors: Magnesium
EC: 3.1.3.25; 3.1.3.94

## Function
Responsible for the provision of inositol required for synthesis of phosphatidylinositol and polyphosphoinositides and has been implicated as the pharmacological target for lithium action in brain. Can use myo-inositol monophosphates, myo-inositol 1,3-diphosphate, myo-inositol 1,4-diphosphate, scyllo-inositol-phosphate, glucose-1-phosphate, glucose-6-phosphate, fructose-1-phosphate, beta-glycerophosphate, and 2'-AMP as substrates.

## Reactions catalysed
D-Myo-inositol 4-phosphate + Water => myo-Inositol + Phosphoric acid
Myo-inositol 1-phosphate + Water => myo-Inositol + Phosphoric acid
1D-myo-Inositol 3-phosphate + Water => myo-Inositol + Phosphate
D-Myo-inositol 4-phosphate + Water => myo-Inositol + Phosphate
Myo-inositol 1-phosphate + Water => myo-Inositol + Phosphate

Enzyme or complex: Inositol monophosphatase 1 (IMPA1, UniProt P29218)